Methionine metabolism in liver
Role of Methionine Adenosyltransferase Genes in Hepatocarcinogenesis. Komal Ramani, et al. Cancers (Basel). 2011 Jun;3(2):1480-1497. PMC3757373, F1

Methionine metabolism in liver. The first step in methionine metabolism is catalyzed by methionine adenosyltransferase (MAT), generating S-adenosylmethionine (AdoMet), which is converted to AdoHcy during transmethylation reactions. AdoHcy hydrolase catalyzes the reversible hydrolysis of AdoHcy to yield homocysteine and adenosine. In the liver, homocysteine can undergo three metabolic pathways (labeled as 1, 2 and 3). First is the transsulfuration pathway, which converts homocysteine to cysteine through a two-step process consisting of two vitamin B6 dependent enzymes, cystathionine β-synthase (CBS) and γ-cystathionase. Cysteine is further utilized for biosynthesis of GSH. The other two pathways that metabolize homocysteine re-synthesize methionine from homocysteine. One is catalyzed by methionine synthase (MS) and the other is catalyzed by betaine homocysteine methyltransferase (BHMT). Remethylation of homocysteine via MS requires 5-methyltetrahydrofolate (5-MTHF), which is derived from 5,10-methylenetetrahydrofolate (5,10-MTHF) in a reaction catalyzed by methylenetetrahydrofolate reductase (MTHFR). 5-MTHF is then converted to tetrahydrofolate (THF) as it donates its methyl group and THF is converted to 5,10-MTHF to complete the folate cycle. AdoMet is also utilized in the synthesis of polyamines, thereby generating methylthioadenosine (MTA) [].

Possible Homo sapiens genes, matched automatically to the figure's text: TH, HLA-DRB1, MS2, BHMT, MTHFR, CBS
Possible Mus musculus genes, matched automatically to the figure's text: Th, Ms2, Bhmt, Mthfr, Cbs
